esculentoside A
Rattus norvegicus, Comparative Toxicogenomics Database, MeSH C076297

Effects on cell and tissue processes:
- esculentoside A affects carnitine metabolic process, in Plasma (PMID 33788351)
- [esculentoside A affects carnitine metabolic process] which results in decreased abundance of Carnitine, in Plasma (PMID 33788351)
- esculentoside A affects epinephrine metabolic process, in Plasma (PMID 33788351)
- [esculentoside A affects epinephrine metabolic process] which results in increased abundance of Metanephrine, in Plasma (PMID 33788351)
- esculentoside A affects fatty acid metabolic process, in Plasma (PMID 33788351)
- [esculentoside A affects fatty acid metabolic process] which results in decreased abundance of omega-cyclohexylundecanoic acid, in Plasma (PMID 33788351)
- [esculentoside A affects fatty acid metabolic process] which results in increased abundance of Palmitic Acid, in Plasma (PMID 33788351)
- esculentoside A affects glycerolipid metabolic process, in Plasma (PMID 33788351)
- esculentoside A affects glycerophospholipid metabolic process, in Plasma (PMID 33788351)
- esculentoside A results in increased inflammatory response, in Liver (PMID 33788351)
- esculentoside A affects lactate metabolic process, in Plasma (PMID 33788351)
- [esculentoside A affects lactate metabolic process] which results in decreased abundance of 3-phenyllactic acid, in Plasma (PMID 33788351)
- esculentoside A affects serotonin metabolic process, in Plasma (PMID 33788351)
- [esculentoside A affects serotonin metabolic process] which results in increased abundance of N-acetylserotonin, in Plasma (PMID 33788351)
- [esculentoside A affects serotonin metabolic process] which results in increased abundance of N-methylserotonin, in Plasma (PMID 33788351)
- esculentoside A affects steroid metabolic process, in Plasma (PMID 33788351)
- [esculentoside A affects steroid metabolic process] which results in increased abundance of campesterol, in Plasma (PMID 33788351)
- esculentoside A affects tryptophan metabolic process, in Plasma (PMID 33788351)
- [esculentoside A affects tryptophan metabolic process] which results in increased abundance of 5-hydroxykynuramine, in Plasma (PMID 33788351)
- esculentoside A affects tyrosine metabolic process, in Plasma (PMID 33788351)
- [esculentoside A affects tyrosine metabolic process] which results in increased abundance of phloretic acid, in Plasma (PMID 33788351)
